Pathway: tetrahydrofolate interconversion
Organism: Polynucleobacter necessarius subsp. necessarius (strain STIR1)

Class: One-carbon metabolism

Member: Bifunctional protein FolD, gene folD (Pnec_0703), UniProt B1XUA6, EC 1.5.1.5, 3.5.4.9
  (6R)-5,10-methylene-5,6,7,8-tetrahydrofolate + NADP(+) = (6R)-5,10-methenyltetrahydrofolate + NADPH [RHEA:22812]
  (6R)-5,10-methenyltetrahydrofolate + H2O = (6R)-10-formyltetrahydrofolate + H(+) [RHEA:23700]
  Function: Catalyzes the oxidation of 5,10-methylenetetrahydrofolate to 5,10-methenyltetrahydrofolate and then the hydrolysis of 5,10-methenyltetrahydrofolate to 10-formyltetrahydrofolate.
  Evidence for the pathway: by sequence model
Member: Serine hydroxymethyltransferase, gene glyA (Pnec_0307), UniProt B1XTC3, EC 2.1.2.1
  (6R)-5,10-methylene-5,6,7,8-tetrahydrofolate + glycine + H2O = (6S)-5,6,7,8-tetrahydrofolate + L-serine [RHEA:15481]
  Cofactors: pyridoxal 5'-phosphate
  Location: Cytoplasm
  Evidence for the pathway: by sequence model
